FOXF2: pathway-derived functional interactions
Reactome functional interaction network. Organism: Homo sapiens.

FOXF2 is acted on by [expression control] CTBP2, TCF12.